Organism: Homo sapiens
Source: CORUM
Cell line: Jurkat cells; MT- 2 cells; H-RS cells
Purification: electrophoretic mobility shift assay
Reference: PMID 15782119

Subunits (4):
- NFKB1 (nuclear factor kappa B subunit 1): Nuclear factor NF-kappa-B p105 subunit
- NFKB2 (nuclear factor kappa B subunit 2): Nuclear factor NF-kappa-B p100 subunit
- RELA (RELA proto-oncogene, NF-kB subunit): Transcription factor p65
- RELB (RELB proto-oncogene, NF-kB subunit): Transcription factor RelB

Complex: NFKB1-NFKB2-RELA-RELB complex
Functions: regulation of DNA-templated transcription; regulation of RNA biosynthetic process
